CCM2
Organism: Homo sapiens

Complexes listed under this subunit:
- CCM2 x4 [PDB; PDB:4fqn, PDB:4wj7]